Equation: L-seryl-[3-methyl-2-oxobutanoate dehydrogenase] + ATP = O-phospho-L-seryl-[3-methyl-2-oxobutanoate dehydrogenase] + ADP + H(+)
Left side:
- L-seryl-[3-methyl-2-oxobutanoate dehydrogenase]: GENERIC:13695; reactive part L-serine residue (CHEBI:29999)
- ATP [ATP(4−)]: CHEBI:30616; formula C10H12N5O13P3, charge -4; SMILES Nc1ncnc2c1ncn2[C@@H]1O[C@H](COP(=O)([O-])OP(=O)([O-])OP(=O)([O-])[O-])[C@@H](O)[C@H]1O
Right side:
- O-phospho-L-seryl-[3-methyl-2-oxobutanoate dehydrogenase]: GENERIC:13696; reactive part O-phospho-L-serine residue (CHEBI:83421)
- ADP [ADP(3−)]: CHEBI:456216; formula C10H12N5O10P2, charge -3; SMILES Nc1ncnc2c1ncn2[C@@H]1O[C@H](COP(=O)([O-])OP(=O)([O-])[O-])[C@@H](O)[C@H]1O
- H(+) [hydron]: CHEBI:15378; formula H, charge 1; SMILES [H+]
Reaction SMILES (left to right): *N[C@@H](CO)C(*)=O.NC1=NC=NC2=C1N=CN2[C@@H]1O[C@H](COP(=O)([O-])OP(=O)([O-])OP(=O)([O-])[O-])[C@@H](O)[C@H]1O>>*N[C@@H](COP(=O)([O-])[O-])C(*)=O.NC1=NC=NC2=C1N=CN2[C@@H]1O[C@H](COP(=O)([O-])OP(=O)([O-])[O-])[C@@H](O)[C@H]1O.[H+]
Status: approved, chemically balanced.
Specific form of: L-seryl-[protein] + ATP = O-phospho-L-seryl-[protein] + ADP + H(+) (RHEA:17989)

Enzymes curated in Swiss-Prot (4 proteins, 4 organisms):
- Homo sapiens (Human): BCKDK (O14874; physiological direction left-to-right; experimental; PMID:24449431, PMID:29779826, PMID:37558654)
- Rattus norvegicus (Rat): Bckdk (Q00972; physiological direction left-to-right; experimental; PMID:1377677, PMID:7649998, PMID:29779826)
- Bos taurus (Bovine): BCKDK (Q2KJG8; physiological direction left-to-right; by similarity)
- Mus musculus (Mouse): Bckdk (O55028; physiological direction left-to-right; by similarity)

Literature: PMID:10903321, PMID:12189132, PMID:7142221, PMID:9344245

Enzyme classification: EC 2.7.11.4, [3-methyl-2-oxobutanoate dehydrogenase (acetyl-transferring)] kinase
Gene Ontology function: GO:0047323 [3-methyl-2-oxobutanoate dehydrogenase (acetyl-transferring)] kinase activity
Cross-references: MetaCyc 2.7.11.4-RXN; KEGG R03516
Rhea entry RHEA:17301.
